A compound

[Properties]
- Formula: C12H16O3
- Exact mass: 208.1099
- Mol weight: 208.2536

This compound is Benzyl (2S,3S)-2-methyl-3-hydroxybutanoate.
KEGG compound C04562

[Cross-references]
- PubChem: 7165
- NIKKAJI: J2.751.661K
